GLC transport in Acinetobacter baumannii AYE
Subsystem of Curated model of A. baumannii AYE (BioModels MODEL2406250007), a genome-scale metabolic model of Acinetobacter baumannii AYE. It holds 1 reaction.

1. D-glucose transport via ABC system (GLCabc), EC 3.6.3.17
   ATP [cytosol] + D-Glucose [extracellular space] + H2O [cytosol] => ADP [cytosol] + D-Glucose [cytosol] + H+ [cytosol] + Phosphate [cytosol]